ATF3 (activating transcription factor 3) (part 1 of 2)
Homo sapiens, CollecTRI2

Regulator class: DNA-binding transcription factor
Content: signed links from curated resources and from text mining of abstracts (ExTRI2); counts in brackets are statements of an increase or a decrease

Activated targets (141):
- GRHL3 (grainyhead like transcription factor 3): ExTRI2; PMID 35906225
- ABCB1 (ATP binding cassette subfamily B member 1): ExTRI2; PMID 34213887
- LIF (LIF interleukin 6 family cytokine): ExTRI2, CytReg (5 up, 0 down); PMID 28577574, 21900211
- IL6R (interleukin 6 receptor): ExTRI2 (4 up, 0 down); PMID 34687791
- UGT1A1 (UDP glucuronosyltransferase family 1 member A1): ExTRI2; PMID 14522002
- SOCS3 (suppressor of cytokine signaling 3): ExTRI2 (2 up, 0 down); PMID 37956656
- RAB7B (RAB7B, member RAS oncogene family): ExTRI2; PMID 34309175
- FOXP4 (forkhead box P4): ExTRI2; PMID 35034547
- HSPA6 (heat shock protein family A (Hsp70) member 6): ExTRI2; PMID 32561529
- MMP1 (matrix metallopeptidase 1): ExTRI2, NTNU Curated (2 up, 2 down); PMID 18802113, 33315500, 30440036
- CNR1 (cannabinoid receptor 1): ExTRI2 (3 up, 0 down); PMID 29203210
- TGFB2 (transforming growth factor beta 2): ExTRI2, TFactS; PMID 32826874
- STAT1 (signal transducer and activator of transcription 1): ExTRI2, GEREDB, NTNU Curated (6 up, 1 down); PMID 20600850, 28821775, 29886035, 19647793
- FLT1 (fms related receptor tyrosine kinase 1): ExTRI2; PMID 28947613, 23989136
- CDKN2A (cyclin dependent kinase inhibitor 2A): ExTRI2; PMID 35023014
- VEGFA (vascular endothelial growth factor A): ExTRI2, GEREDB; PMID 19097984, 16428460
- PSAT1 (phosphoserine aminotransferase 1): ExTRI2; PMID 34551291
- HSPB1 (heat shock protein family B (small) member 1): ExTRI2, NTNU Curated (7 up, 0 down); PMID 12832543, 19997117, 32936424
- HLA-G (major histocompatibility complex, class I, G): ExTRI2; PMID 30523283
- CCND3 (cyclin D3): GOA
- FCGR3A (Fc gamma receptor IIIa): ExTRI2; PMID 28714032
- PTGDR (prostaglandin D2 receptor): ExTRI2; PMID 31273338
- ARG1 (arginase 1): ExTRI2; PMID 28714032
- IFNG (interferon gamma): ExTRI2, TRRUST, CytReg (9 up, 2 down); PMID 20304822, 24951825, 18268321, 26644347
- WNT7B (Wnt family member 7B): ExTRI2, NTNU Curated (2 up, 0 down); PMID 21304988
- DKK4 (dickkopf Wnt signaling pathway inhibitor 4): ExTRI2; PMID 21304988
- BHLHE41 (basic helix-loop-helix family member e41): ExTRI2; PMID 24554706
- LRG1 (leucine rich alpha-2-glycoprotein 1): ExTRI2; PMID 35094168
- HSPA4 (heat shock protein family A (Hsp70) member 4): ExTRI2; PMID 32561529
- MMP13 (matrix metallopeptidase 13): ExTRI2 (12 up, 1 down); PMID 27751807, 27956552, 19582787, 31082421, 34687766, 33315500, 36208811, 16428460 and 5 more
- CDC25A (cell division cycle 25A): ExTRI2, NTNU Curated (2 up, 4 down); PMID 19060337, 23693077, 26148435
- KLF6 (KLF transcription factor 6): ExTRI2; PMID 21396734
- HIF1A (hypoxia inducible factor 1 subunit alpha): ExTRI2; PMID 30185770
- SOST (sclerostin): ExTRI2 (2 up, 0 down); PMID 26851122
- TRIB1 (tribbles pseudokinase 1): ExTRI2; PMID 37291259
- CAV1 (caveolin 1): ExTRI2, NTNU Curated (2 up, 0 down); PMID 17952119
- REG1B (regenerating family member 1 beta): ExTRI2; PMID 12196572
- JUNB (JunB proto-oncogene, AP-1 transcription factor subunit): ExTRI2 (3 up, 2 down); PMID 32582999, 28546922, 27751807, 37451398, 23868936
- NPY (neuropeptide Y): ExTRI2 (2 up, 0 down); PMID 32575098, 22054598
- SERPINE1 (serpin family E member 1): ExTRI2, NTNU Curated (2 up, 0 down); PMID 17952119, 16428460
- AKT1 (AKT serine/threonine kinase 1): ExTRI2 (7 up, 4 down); PMID 33794833, 36768628, 25531328, 12832543, 25359217, 34364923, 30117642
- TCF7 (transcription factor 7): ExTRI2; PMID 21304988
- SCARB1 (scavenger receptor class B member 1): ExTRI2; PMID 33462514
- MSH2 (mutS homolog 2): ExTRI2; PMID 22493490
- MMP12 (matrix metallopeptidase 12): ExTRI2; PMID 36151473
- TWIST1 (twist family bHLH transcription factor 1): ExTRI2, GEREDB, NTNU Curated (4 up, 1 down); PMID 17952119, 20930144, 28686848, 27602100
- CCL5 (C-C motif chemokine ligand 5): HTRI, TRRUST, TFactS, CytReg, DoRothEA_A; PMID 10760799
- HRK (harakiri, BCL2 interacting protein): ExTRI2; PMID 22773666
- CREB1 (cAMP responsive element binding protein 1): ExTRI2; PMID 22704967
- DNAJB1 (DnaJ heat shock protein family (Hsp40) member B1): ExTRI2; PMID 32561529
- CDH1 (cadherin 1): ExTRI2; PMID 27602100
- FLNC (filamin C): ExTRI2; PMID 37742107
- GSN (gelsolin): ExTRI2, NTNU Curated (5 up, 0 down); PMID 23536558, 26224859, 29515366
- XBP1 (X-box binding protein 1): ExTRI2; PMID 22033410
- OVOL1 (ovo like transcriptional repressor 1): ExTRI2; PMID 35906225
- CXCL10 (C-X-C motif chemokine ligand 10): ExTRI2; PMID 37853469
- NPPA (natriuretic peptide A): ExTRI2 (2 up, 0 down); PMID 35029280
- APOB (apolipoprotein B): NTNU Curated; PMID 22466652
- CXCR3 (C-X-C motif chemokine receptor 3): ExTRI2 (2 up, 0 down); PMID 27870968
- PPP1R15A (protein phosphatase 1 regulatory subunit 15A): ExTRI2, GOA, GEREDB (4 up, 0 down); PMID 14729979, 34388563, 34129155
- RNF146 (ring finger protein 146): ExTRI2; PMID 37591333
- PTX3 (pentraxin 3): ExTRI2; PMID 36562002
- CD274 (CD274 molecule): ExTRI2 (5 up, 0 down); PMID 32183950, 37678921, 37723150, 35468537
- GDF15 (growth differentiation factor 15): ExTRI2, TRRUST, SIGNOR, NTNU Curated, DoRothEA_A (12 up, 0 down); PMID 15670751, 25767681, 19540205, 20110283, 16286461, 15308587
- AXIN2 (axin 2): ExTRI2; PMID 21304988
- TFRC (transferrin receptor): ExTRI2; PMID 36801351
- HMOX1 (heme oxygenase 1): ExTRI2 (3 up, 1 down); PMID 31319070, 29669436, 25359217, 25151953
- RMST (rhabdomyosarcoma 2 associated transcript): ExTRI2; PMID 36911851
- TGFB1 (transforming growth factor beta 1): ExTRI2 (3 up, 0 down); PMID 20930144, 26018137
- MTA2 (metastasis associated 1 family member 2): ExTRI2; PMID 31410216
- GADD45A (growth arrest and DNA damage inducible alpha): ExTRI2, NTNU Curated (3 up, 0 down); PMID 23693077, 21396734, 34388563, 27190312
- PMAIP1 (phorbol-12-myristate-13-acetate-induced protein 1): ExTRI2, NTNU Curated (12 up, 0 down); PMID 19164757, 29352505, 32648994, 24991768, 23593480, 35443750, 20571063, 22351695 and 1 more
- PRDM1 (PR/SET domain 1): ExTRI2; PMID 35906225
- PENK (proenkephalin): ExTRI2, TRRUST, TFactS, GEREDB (5 up, 0 down); PMID 7935470, 8152431
- MUC5AC (mucin 5AC, oligomeric mucus/gel-forming): ExTRI2 (4 up, 0 down); PMID 27912076
- UPF1 (UPF1 RNA helicase and ATPase): ExTRI2; PMID 35871061
- TP53 (tumor protein p53): ExTRI2, TRRUST, GEREDB, NTNU Curated (16 up, 17 down); PMID 22991139, 15102941, 11792711, 12161427, 25531190, 29716766, 24460316, 26994140 and 19 more
- DDIT4 (DNA damage inducible transcript 4): ExTRI2; PMID 23693077, 33301427
- DDIT3 (DNA damage inducible transcript 3): ExTRI2, TRRUST, GOA, NTNU Curated, DoRothEA_A (10 up, 16 down); PMID 22753726, 14729979, 10085237, 9343434, 24768635, 34388563, 27432061, 22033410 and 5 more
- CD163 (CD163 molecule): ExTRI2; PMID 28714032
- LINC00941 (long independently transcribed non-coding RNA 941): ExTRI2; PMID 35427207
- SNAI1 (snail family transcriptional repressor 1): ExTRI2; PMID 17952119, 20930144, 21304988, 28686848
- KAT5 (lysine acetyltransferase 5): ExTRI2 (4 up, 0 down); PMID 25865756, 35283423, 26994140
- BAX (BCL2 associated X, apoptosis regulator): ExTRI2 (2 up, 2 down); PMID 23697557, 29716766, 18644986, 11473362
- CRP (C-reactive protein): ExTRI2 (2 up, 0 down); PMID 21324310
- PLAU (plasminogen activator, urokinase): ExTRI2; PMID 17952119
- MIR181A1 (microRNA 181a-1): ExTRI2; PMID 35738798
- PHGDH (phosphoglycerate dehydrogenase): ExTRI2; PMID 35421367, 34551291
- TIAM2 (TIAM Rac1 associated GEF 2): ExTRI2; PMID 24470589
- ATM (ATM serine/threonine kinase): ExTRI2; PMID 35372071
- RUNX2 (RUNX family transcription factor 2): ExTRI2 (2 up, 0 down); PMID 33068918, 36208811, 25380580
- COL11A2 (collagen type XI alpha 2 chain): ExTRI2 (3 up, 0 down); PMID 28468511, 27871156, 25447816
- SOD1 (superoxide dismutase 1): ExTRI2; PMID 34112960
- IL17A (interleukin 17A): ExTRI2 (7 up, 1 down); PMID 30214444, 30185770
- NUP62 (nucleoporin 62): ExTRI2; PMID 35841815
- EPO (erythropoietin): ExTRI2, NTNU Curated (2 up, 0 down); PMID 22138754
- CHAC1 (ChaC glutathione specific gamma-glutamylcyclotransferase 1): ExTRI2 (3 up, 0 down); PMID 37772365, 35988816, 25931127, 19109178, 33301427
- CD68 (CD68 molecule): ExTRI2; PMID 37638687
- GFAP (glial fibrillary acidic protein): ExTRI2; PMID 28550532, 24123473
- CCNA1 (cyclin A1): ExTRI2, TFactS, GEREDB (2 up, 0 down); PMID 19582787
- CASP7 (caspase 7): ExTRI2; PMID 18511933
- SCG2 (secretogranin II): ExTRI2 (2 up, 0 down); PMID 17962349
- TIMP1 (TIMP metallopeptidase inhibitor 1): ExTRI2; PMID 21782897
- HSP90AA1 (heat shock protein 90 alpha family class A member 1): ExTRI2; PMID 28550532
- GCG (glucagon): ExTRI2; PMID 24140652
- PARP1 (poly(ADP-ribose) polymerase 1): ExTRI2 (3 up, 0 down); PMID 26797111, 27043582, 25767681
- TNFSF10 (TNF superfamily member 10): ExTRI2 (2 up, 0 down); PMID 21362629, 18511933
- CD44 (CD44 molecule (IN blood group)): ExTRI2; PMID 20930144
- SNAI2 (snail family transcriptional repressor 2): ExTRI2, NTNU Curated (5 up, 0 down); PMID 17952119, 21304988, 20930144, 28686848
- IL10 (interleukin 10): ExTRI2, CytReg (2 up, 0 down); PMID 20351107, 33640762
- ZNF750 (zinc finger protein 750): ExTRI2; PMID 35906225
- SLC11A1 (solute carrier family 11 member 1): ExTRI2, NTNU Curated (3 up, 0 down); PMID 21300803, 23187734
- AGRP (agouti related neuropeptide): ExTRI2 (4 up, 0 down); PMID 32575098, 23462798
- FLRT3 (fibronectin leucine rich transmembrane protein 3): ExTRI2; PMID 31346030
- E2F4 (E2F transcription factor 4): ExTRI2; PMID 25548370
- FOXO1 (forkhead box O1): ExTRI2; PMID 33846304
- PPP3CA (protein phosphatase 3 catalytic subunit alpha): ExTRI2 (5 up, 0 down); PMID 36102309, 30376856
- GAP43 (growth associated protein 43): ExTRI2 (2 up, 0 down); PMID 22769424, 27581653
- HPSE2 (heparanase 2 (inactive)): ExTRI2 (2 up, 0 down); PMID 34808335
- CDKN1A (cyclin dependent kinase inhibitor 1A): ExTRI2, NTNU Curated (3 up, 6 down); PMID 18644986, 22046379, 25531190, 25371069, 20167600, 33846304
- GAL (galanin and GMAP prepropeptide): ExTRI2 (2 up, 0 down); PMID 27581653, 33692491
- TNFRSF11B (TNF receptor superfamily member 11b): ExTRI2 (2 up, 0 down); PMID 35408860
- SPHK1 (sphingosine kinase 1): ExTRI2 (2 up, 0 down); PMID 37773702
- CXCL3 (C-X-C motif chemokine ligand 3): ExTRI2 (2 up, 2 down); PMID 29463176, 24470589, 28822763, 29378244
- CASP3 (caspase 3): ExTRI2 (2 up, 1 down); PMID 33315500, 27432061, 18836721
- NFATC1 (nuclear factor of activated T cells 1): ExTRI2 (2 up, 0 down); PMID 29038896, 27829167
- NOX4 (NADPH oxidase 4): ExTRI2 (3 up, 0 down); PMID 32727517, 34112960, 37874483
- PSPH (phosphoserine phosphatase): ExTRI2; PMID 34551291
- MRC1 (mannose receptor C-type 1): ExTRI2 (2 up, 0 down); PMID 37638687, 28714032
- NDC80 (NDC80 kinetochore complex component): ExTRI2; PMID 38030013
- EPHA1 (EPH receptor A1): ExTRI2; PMID 18308734
- ECEL1 (endothelin converting enzyme like 1): ExTRI2, GEREDB (2 up, 0 down); PMID 18192274, 28569783
- ASNS (asparagine synthetase (glutamine-hydrolyzing)): ExTRI2, HTRI, TRRUST, TFactS, SIGNOR, NTNU Curated, DoRothEA_A (4 up, 1 down); PMID 18840095, 12881527, 15385533, 21777709
- TNFRSF10B (TNF receptor superfamily member 10b): ExTRI2, GOA (17 up, 0 down); PMID 22848091, 22046379, 21927023, 34388563, 21801305, 34999051, 24939851, 24530917 and 2 more
- BBC3 (BCL2 binding component 3): ExTRI2 (3 up, 0 down); PMID 34388563, 22046379, 20167600, 22773666
- MDM2 (MDM2 proto-oncogene): ExTRI2 (2 up, 1 down); PMID 25149542, 29886035, 9627016, 35372071
- GSK3B (glycogen synthase kinase 3 beta): ExTRI2; PMID 25767681
- RGS4 (regulator of G protein signaling 4): ExTRI2; PMID 21900211
- JUN (Jun proto-oncogene, AP-1 transcription factor subunit): ExTRI2, NTNU Curated (2 up, 1 down); PMID 21304988, 28546922, 16713293, 27751807
- RGS1 (regulator of G protein signaling 1): ExTRI2 (5 up, 0 down); PMID 37073154
- RASSF1 (Ras association domain family member 1): ExTRI2; PMID 31273338

Repressed targets (131):
- ABCC1 (ATP binding cassette subfamily C member 1 (ABCC1 blood group)): ExTRI2, GEREDB (0 up, 2 down); PMID 17003472
- ACHE (acetylcholinesterase (Yt blood group)): ExTRI2; PMID 29681794
- ADIPOQ (adiponectin, C1Q and collagen domain containing): ExTRI2, GOA, NTNU Curated (1 up, 11 down); PMID 16644691, 19932681, 20696134, 23389954, 17827403, 23465561, 33920997, 23017714
- ADIPOR1 (adiponectin receptor 1): ExTRI2, TRRUST (0 up, 9 down); PMID 20696134
- ADIPOR2 (adiponectin receptor 2): ExTRI2, TRRUST (0 up, 3 down); PMID 20696134, 20423458
- AKR1B1 (aldo-keto reductase family 1 member B): ExTRI2; PMID 25151953
- AR (androgen receptor): ExTRI2; PMID 26944919
- ARL4C (ARF like GTPase 4C): ExTRI2 (1 up, 1 down); PMID 32425548
- ATF3 (activating transcription factor 3): NTNU Curated (0 up, 5 down); PMID 16989641, 18719024, 19233874, 22989952, 10748147, 10979959
- ATG5 (autophagy related 5): ExTRI2; PMID 28821775
- BAK1 (BCL2 antagonist/killer 1): ExTRI2 (0 up, 2 down); PMID 23697557
- BCL2 (BCL2 apoptosis regulator): ExTRI2 (2 up, 2 down); PMID 28468511, 26851004, 33315500, 11473362
- BCL2L1 (BCL2 like 1): ExTRI2 (1 up, 3 down); PMID 30679921, 28611196, 37712140, 11473362
- BECN1 (beclin 1): ExTRI2, NTNU Curated (0 up, 2 down); PMID 24550138
- CASP9 (caspase 9): ExTRI2; PMID 33315500
- CAT (catalase): ExTRI2 (0 up, 2 down); PMID 37874483, 34112960
- CCL15 (C-C motif chemokine ligand 15): ExTRI2 (1 up, 3 down); PMID 28822763
- CCL2 (C-C motif chemokine ligand 2): ExTRI2, CytReg (4 up, 6 down); PMID 26554515, 29463176, 24420912, 27581653, 35263513, 27780541, 36458260, 27856557 and 1 more
- CCL3 (C-C motif chemokine ligand 3): ExTRI2, CytReg (0 up, 2 down); PMID 26416280, 29463176, 23431040
- CCL4 (C-C motif chemokine ligand 4): ExTRI2, CytReg (0 up, 10 down); PMID 16982098, 24607962, 29463176, 23431040
